Tricarboxylic acid cycle in Actinobacillus pleuropneumoniae serotype 7 (strain AP76)

Class: Carbohydrate metabolism

Sub-pathway: oxaloacetate from (S)-malate (quinone route)
Step 1 of 1: Probable malate:quinone oxidoreductase, gene mqo (APP7_1519), UniProt B3H2E6, EC 1.1.5.4
  (S)-malate + a quinone = a quinol + oxaloacetate [RHEA:46012]
  Cofactors: FAD
  Evidence for the pathway: by sequence model

Sub-pathway: succinate from succinyl-CoA (ligase route)
Step 1 of 1: Succinate--CoA ligase [ADP-forming] subunit beta, gene sucC (APP7_0529), UniProt B3GX29, EC 6.2.1.5
  succinyl-CoA + ADP + phosphate => succinate + ATP + CoA [RHEA:17661]
  succinyl-CoA + GDP + phosphate => GTP + succinate + CoA [RHEA:22120]
  Cofactors: Mg(2+)
  Evidence for the pathway: by sequence model
